Pathway: menaquinone biosynthesis
Organism: Ruegeria sp. (strain TM1040) (Silicibacter sp.)

Class: Quinol/quinone metabolism

Sub-pathway: menaquinol from 1,4-dihydroxy-2-naphthoate
Step 2 of 2: Ubiquinone/menaquinone biosynthesis C-methyltransferase UbiE, gene ubiE (TM1040_3028), UniProt Q1GC56, EC 2.1.1.163, 2.1.1.201
  a 2-demethylmenaquinol + S-adenosyl-L-methionine = a menaquinol + S-adenosyl-L-homocysteine + H(+) [RHEA:42640]
  a 2-methoxy-6-(all-trans-polyprenyl)benzene-1,4-diol + S-adenosyl-L-methionine = a 5-methoxy-2-methyl-3-(all-trans-polyprenyl)benzene-1,4-diol + S-adenosyl-L-homocysteine + H(+) [RHEA:28286]
  Evidence for the pathway: by sequence model
